Convallasaponin A
KEGG compound C08893

[Properties]
* Formula: C32H52O9
* Exact mass: 580.3611
* Mol weight: 580.75

[Classification]
* Phytochemical compounds > Terpenoids > Steroids > Spirostan

[Cross-references]
* CAS: 19316-94-0
* PubChem: 11086
* KNApSAcK: C00003570
* NIKKAJI: J2.767.290F
